An enzyme

## Reaction
* quercetin + O2 = 2-(3,4-dihydroxybenzoyloxy)-4,6-dihydroxybenzoate + CO + H+

## Reactions in KEGG
* Quercetin + Oxygen <=> 2-Protocatechoylphloroglucinolcarboxylate + CO (R02156)

## Substrates
* quercetin; O2

## Products
* 2-(3,4-dihydroxybenzoyloxy)-4,6-dihydroxybenzoate; CO; H+

The enzyme described above: quercetin 2,3-dioxygenase
EC 1.13.11.24
Class: Oxidoreductases > Acting on single donors with incorporation of molecular oxygen (oxygenases) > With incorporation of two atoms of oxygen
Systematic name: quercetin:oxygen 2,3-oxidoreductase (ring-opening)
Also called: quercetinase; flavonol 2,4-oxygenase; quercetin:oxygen 2,3-oxidoreductase (decyclizing)

## Comment
* The enzyme from Aspergillus sp. is a copper protein whereas that from Bacillus subtilis contains iron. Quercetin is a flavonol (5,7,3',4'-tetrahydroxyflavonol).

## Orthologs
* quercetin 2,3-dioxygenase (qodI, K07155)
* quercetin 2,3-dioxygenase (PIR, K06911): human PIR; Arabidopsis AT1G50590, AT2G43120, PRN; E. coli yhhW

## History
* EC 1.13.11.24 created 1972

## References
* Oka T and Simpson FJ. Quercetinase, a dioxygenase containing copper. Biochem Biophys Res Commun 43:1-5 (1971) PMID:5579942
* Steiner RA et al. Anaerobic enzyme.substrate structures provide insight into the reaction mechanism of the copper-dependent quercetin 2,3-dioxygenase. Proc Natl Acad Sci U S A 99:16625-30 (2002) PMID:12486225
* Bowater L et al. Bacillus subtilis YxaG is a novel Fe-containing quercetin 2,3-dioxygenase. FEBS Lett 557:45-8 (2004) PMID:14741339
